Target: EFEMP2
Organism: Homo sapiens
Identifier: O95967
Protein name: EGF-containing fibulin-like extracellular matrix protein 2

Regulation collected from pathway and interaction resources:
1. LOX (Protein-lysine 6-oxidase) activates EFEMP2 [DIP, HINT, IntAct, Lit-BM-17, SIGNOR; PMID 19855011, 19570982]
2. FBN1 (Fibrillin-1) inhibits EFEMP2 [IntAct, Lit-BM-17, SIGNOR; PMID 19570982]
3. AR (Androgen receptor) regulates transcription of EFEMP2 [HTRIdb; PMID 20610535]
4. FOXP3 (Forkhead box protein P3) regulates transcription of EFEMP2 [HTRIdb; PMID 20554955]
5. NR1I2 (Nuclear receptor subfamily 1 group I member 2) induces transcription of EFEMP2 [HTRI, HTRIdb, DoRothEA confidence D; PMID 19129222]
6. hsa-miR-346 targets the mRNA of EFEMP2 [miR2Disease, miRTarBase; PMID 21611196]
7. Binding partners, no direction known: AMMECR1 [HINT, HuRI; PMID 26871637]; APEX2 [HPRD, SPIKE; PMID 16189514, 16713569]; ATN1 [HPRD, SPIKE; PMID 16713569]; ATXN1 [HPRD, IntAct, SPIKE; PMID 16713569, 32814053]; BAG6 [HPRD, HuRI, SPIKE; PMID 16189514, 16713569]; CCND3 [HPRD, SPIKE; PMID 16189514, 16713569]; CCNK [HPRD, SPIKE; PMID 16189514, 16713569]; COL8A1 [HPRD, SPIKE; PMID 16189514, 16713569]; CREB5 [HuRI, IntAct; PMID 25416956, 32296183]; FAM107A [HPRD, SPIKE; PMID 16189514, 17145710]; FAM124B [HPRD, SPIKE; PMID 16189514, 17145710]; FBLN5 [IntAct, Lit-BM-17; PMID 19570982]; GFI1B [HPRD, SPIKE; PMID 16713569]; GLRX3 [HPRD, SPIKE; PMID 16189514, 16713569]; HHEX [HPRD, SPIKE; PMID 16189514, 16713569]; HOXA1 [HPRD, SPIKE; PMID 16189514, 16713569]; IL16 [HPRD, InnateDB, SPIKE; PMID 16189514, 16713569]; NUFIP2 [HuRI, IntAct; PMID 25416956, 32296183]; PIDD1 [HPRD, SPIKE; PMID 16189514, 16713569]; PIDD1 [HPRD, SPIKE; PMID 16189514, 16713569]; PLSCR1 [HPRD, SPIKE; PMID 16189514, 16713569]; PRPF31 [HINT, HuRI, IntAct; PMID 25910212, 32296183]; RERE [HPRD, SPIKE; PMID 16713569]; RHOXF2 [HPRD, InnateDB, SPIKE; PMID 16189514]; RHPN1 [HPRD, SPIKE; PMID 16189514, 16713569]; RIBC2 [HPRD, SPIKE; PMID 16189514, 16713569]; SGTA [HPRD, HuRI, IntAct, SPIKE; PMID 16189514, 25416956, 32296183, 16713569]; SGTB [HPRD, HuRI, IntAct, SPIKE; PMID 16189514, 25416956, 29892012, 32296183, 16713569]; STK16 [HuRI, IntAct; PMID 25416956, 32296183]; TP53 [HPRD, Lit-BM-17, SPIKE; PMID 10380882, 16713569]
8. Binding partners, no direction known: UBQLN1 [HPRD, HuRI, IntAct, SPIKE; PMID 16189514, 16713569, 32296183]; UBQLN4 [HPRD, SPIKE; PMID 16713569]; ZNF263 [HPRD, SPIKE; PMID 16189514, 16713569]; ZNF426 [HPRD, SPIKE; PMID 16189514, 16713569]; ZNF638 [HPRD, SPIKE; PMID 16189514, 16713569]

Intercellular roles and location: ecm, extracellular, ligand, secreted